Relations of Homo sapiens RNU6-1316P in Comparative Toxicogenomics Database, through Pathway Commons

RNU6-1316P is affected by S-(1,2-dichlorovinyl)-L-cysteine [PMID 35811015]; lipopolysaccharide [PMID 35811015].